aminobenzoate decarboxylase
Rhea reaction RHEA:24200

Enzyme classification: EC 4.1.1.24, aminobenzoate decarboxylase
Equation: 4-aminobenzoate + H(+) = aniline + CO2
Left side:
- 4-aminobenzoate: CHEBI:17836; formula C7H6NO2, charge -1; SMILES Nc1ccc(C(=O)[O-])cc1
- H(+) [hydron]: CHEBI:15378; formula H, charge 1; SMILES [H+]
Right side:
- aniline: CHEBI:17296; formula C6H7N, charge 0; SMILES Nc1ccccc1
- CO2 [carbon dioxide]: CHEBI:16526; formula CO2, charge 0; SMILES O=C=O
Reaction SMILES (left to right): NC1=CC=C(C(=O)[O-])C=C1.[H+]>>NC1=CC=CC=C1.O=C=O
Status: approved, chemically balanced.
Gene Ontology function: GO:0047662 aminobenzoate decarboxylase activity
Cross-references: MetaCyc AMINOBENZOATE-DECARBOXYLASE-RXN; KEGG R01860
Comment: Published in: McCullough, W.G., Piligian, J.T. and Daniel, I.J. Enzymatic decarboxylation of three aminobenzoates. J. Am. Chem. Soc. 79 (1957) 628–630.
